# Dihydroergotoxine
KEGG drug group DG01977

## Class
  Neuropsychiatric agent
  DG01964  Ergot alkaloid
  DG01963  Vasodilator, ergot alkaloid
  Metabolizing enzyme substrate
  DG01633  CYP3A/CYP3A4 substrate
  DG02913  CYP3A4 substrate

## Members
  D07839  Dihydroergotoxine
  D02268  Ergoloid mesylates (USP); Dihydroergotoxine mesilate (JP19)
